Signalling family: IGF signalling
Organism: Homo sapiens
Source: CellChatDB v2

Ligand -> receptor pairs (+ joins subunits):
- IGF1 -> IGF1R (secreted signaling; PMID 14604834)
- IGF2 -> IGF1R (secreted signaling; PMID 14604834)
- IGF2 -> IGF2R (secreted signaling; PMID 14604834)
- IGF1 -> ITGAV+ITGB3 (secreted signaling; PMID 28190785, 28873464)
- IGF1 -> ITGA6+ITGB4 (secreted signaling; PMID 28190785, 28873464)
- IGF2 -> ITGAV+ITGB3 (secreted signaling; PMID 28190785, 28873464)
- IGF2 -> ITGA6+ITGB4 (secreted signaling; PMID 28190785, 28873464)
- IGFL3 -> IGFLR1 (secreted signaling; PMID 21454693)

Soluble antagonists: IGFBP1, IGFBP2, IGFBP3, IGFBP4, IGFBP5, IGFBP6
Ligand-side genes: IGF1 (Insulin-like growth factor 1); IGF2 (Insulin-like growth factor 2); IGFL3 (Insulin growth factor-like family member 3)
Receptor genes: IGF1R (Insulin-like growth factor 1 receptor); IGF2R (Cation-independent mannose-6-phosphate receptor); IGFLR1 (IGF-like family receptor 1); ITGA6 (Integrin alpha-6); ITGAV (Integrin alpha-V); ITGB3 (Integrin beta-3); ITGB4 (Integrin beta-4)